Retinal pigmented epithelial cells
Organism: Homo sapiens
Source: UniProt tissue, tissue

Members (2):
- SLC36A4, XRCC1